A logical model

- mek6: symbol S_27; in cytosol; initial 0; levels 0-1. Mitogen-activated protein kinase kinase 6 [Homo sapiens(human)]
- mek1: symbol S_28; in cytosol; initial 0; levels 0-1. Mitogen-activated protein kinase kinase 1 [Homo sapiens(human)]
- plcg: symbol S_30; in cytosol; initial 0; levels 0-1. phospholipase C, gamma 1 (PLCG1) UniProt Accession ID: P19174 Gene Name: PLCG1 NCBI Gene ID: 5535
- pro_proliferative: symbol S_31; in cytosol; initial 0; levels 0-1. IL-6-induced proliferation facilitates liver regeneration [1].
- shp2: symbol S_32; in cytosol; initial 0; levels 0-1. Protein tyrosine phosphatase, non-receptor type 11 UniProt ID: Q06124
- anti_apoptotic: symbol S_34; in cytosol; initial 0; levels 0-1. Counteraction of apoptosis [1].
- tdum_shp2_stat1_py: symbol S_35; in cytosol; initial 0; levels 0-1. Timescale dummy species [1].
- ir: symbol S_36; in cytosol; initial 0; levels 0-1. Insulin Receptor UniProt ID: P06213 Gene Name: INSR
- saa: symbol S_37; in cytosol; initial 0; levels 0-1. Serum amyloid A1 [Homo sapiens (human)] UniProt ID: P0DJI8
- stat3_ta: symbol S_38; in cytosol; initial 0; levels 0-1. Trans-activated STAT3 (S/Y phosphorylated) [1]. Signal transducer and activator of transcription 3 (acute-phase response factor) (STAT3) UniProt Accession ID: P40763 Gene Name: STAT3 Gene ID: 6774
- grb2_sos: symbol S_39; in cytosol; initial 0; levels 0-1. Complex between Grb2 and SOS [1]. Growth factor receptor-bound protein 2 UniProt Accession ID: Q60631
- p38: symbol S_40; in cytosol; initial 0; levels 0-1. Mitogen-activated protein kinase 14 UniProt ID: Q16539
- ip3: symbol S_41; in cytosol; initial 0; levels 0-1. There are three forms of IP3: Inositol-trisphosphate 3-kinase A, UniProt ID: P23677 (activated by calmodulin [3]). Inositol-trisphosphate 3-kinase B,
- stat1_py: symbol S_42; in cytosol; initial 0; levels 0-1. Y-phosphorylated and homodimerised STAT1 [1]. Signal transducer and activator of transcription 1 Uniport ID: P42224 Gene Nam
- socs3: symbol S_44; in cytosol; initial 0; levels 0-1. Suppressor of cytokine signaling 3 [Homo sapiens(human)]
- dum_pkcd_camk24_stat1_ta: symbol S_46; in cytosol; initial 0; levels 0-1. Dummy Species [1].
- dum_mtorc1_or_pkcd_stat3_ta: symbol S_47; in cytosol; initial 0; levels 0-1. Dummy Species [1].
- dum_il6rc_p_or_grb2_vav: symbol S_48; in cytosol; initial 0; levels 0-1. Dummy Species [1].
- gab1_mem: symbol S_49; in cytosol; initial 0; levels 0-1. GRB2-associated binding protein 1 UniProt ID : Q13480
- crp: symbol S_51; in cytosol; initial 0; levels 0-1. C-reactive protein, pentraxin-related
- mtorc2: symbol S_52; in cytosol; initial 0; levels 0-1. mTOR complex 2 consists of [1]: Mechanistic target of rapamycin (serine/threonine kinase) UniProt ID: P42345
- ras_gap: symbol S_53; in cytosol; initial 0; levels 0-1. RAS p21 protein activator also known as: Ras GTPase-activating protein 1 UniProt ID: P20936 Gene Name: RASA1 Gene ID: 5921
- p70s6k: symbol S_55; in cytosol; initial 0; levels 0-1. Ribosomal protein S6 kinase, 70kDa, polypeptide 1 UniProt ID: P23443
- pi3k: symbol S_56; in cytosol; initial 0; levels 0-1. Phosphatidylinositol-4,5-bisphosphate 3-kinase, catalytic subunit alpha [Homo sapiens(human)]
- socs1: symbol S_57; in cytosol; initial 0; levels 0-1. Suppressor of cytokine signaling 1 [Homo sapiens(human)]
- cfos: symbol S_58; in cytosol; initial 0; levels 0-1. UniProt ID: P01100
- tdum_shp2_il6rc_p: symbol S_59; in cytosol; initial 0; levels 0-1. Timescale dummy species [1].
- cebpb: symbol S_60; in cytosol; initial 0; levels 0-1. UniProt ID: P17676 Recommended
- ca: symbol S_62; in cytosol; initial 0; levels 0-1. Calcium Ion PubChem ID:
- casp9: symbol S_63; in cytosol; initial 0; levels 0-1. Caspase 9, apoptosis-related cysteine peptidase UniProt ID: P55211 Gene Name:&nbs
- cam_ca: symbol S_64; in cytosol; initial 0; levels 0-1. Calcium- Calmodulin complex [1]. Calcium Ion, PubChem ID:
- cmyc: symbol S_65; in cytosol; initial 0; levels 0-1. v-myc avian myelocytomatosis viral oncogene homolog UniProt ID:P01106
- mk2: symbol S_66; in cytosol; initial 0; levels 0-1. Mitogen-activated protein kinase-activated protein kinase 2 [Homo sapiens (human)]
- akt: symbol S_68; in cytosol; initial 0; levels 0-1.
- irs1_py: symbol S_69; in cytosol; initial 0; levels 0-1. Insulin receptor substrate 1
- rac1: symbol S_71; in cytosol; initial 0; levels 0-1. Ras-related C3 botulinum toxin substrate 1 (rho family, small GTP binding protein
- shp2_a: symbol S_72; in cytosol; initial 0; levels 0-1. Fully activated shp2 [1]. Protein tyrosine phosphatase, non-receptor type 11 UniProt ID: Q06124 Gene Nam
- fkhr: symbol S_73; in cytosol; initial 0; levels 0-1. Forkhead box protein O1 UniProt ID: Q12778
- jak1: symbol S_74; in cytosol; initial 0; levels 0-1. Janus kinase 1
- pip3: symbol S_75; in cytosol; initial 0; levels 0-1. Phosphatidylinositol Triphosphate PubChem ID:

This is IL-6 Signalling (SBML model, repository sybila/biodivine-boolean-models).

Publication: PMID 21968890

The pro-inflammatory cytokines interleukin 1 (IL-1) and 6 (IL-6) are crucially involved in the regulation of a multitude of physiological processes, in particular coordinating the immune response upon bacterial infection and tissue injury. Both interleukins induce complex signalling cascades and trigger the production of mitogenic, pro-proliferative, anti-apoptotic, chemotactic, and pro-angiogenic factors thereby affecting the delicate balance between regenerationvs. invasive growth, tumourigenesis and metastasis. Moreover, several links to insulin resistance have been found within their associated signalling networks. Focusing on this from a systems biology perspective, we introduce comprehensive large-scale network models of IL-1 and IL-6 signalling which are based on a logical modelling approach and reflect the current biological knowledge. Theoretical network analysis enabled us to uncover general topological features and to make testable predictions on the stimulus-response behaviour of the networks. In this context, non-intuitive network-wide species dependencies as well as structures of regulatory feedback and feed-forward mechanisms could be characterised. By integrating high-throughput phosphoproteomic data from primary human hepatocytes we optimised the model structures to obtain models with high prediction accuracy for hepatocytes. Our model-based data analysis, for instance, suggested model modifications regarding (i) Akt contribution to IL-1-stimulated p38 MAPK activation and (ii) insignificant p38 MAPK activation in response to IL-6. In light of the presented results and in conjunction with the detailed model documentations, both models hold great potential for theoretical studies and practical applications. (part 2 of 3)